Reaction: H2O + 2-Deoxy-2-fluoro-alpha-D-mannosyl fluoride <-> Unknown (SABIO-RK)
MetaNetX Reaction: MNXR133327

Drosophila melanogaster: mannosyl-oligosaccharide 1,3-1,6-alpha-mannosidase (EC 3.2.1.114), alpha-Man-IIa (Q24451). Source: Insights into the mechanism of Drosophila melanogaster Golgi alpha-mannosidase II through the structural analysis of covalent reaction intermediates (PMID 12960159).
  H2O + 2-Deoxy-2-fluoro-alpha-D-mannosyl fluoride => Unknown
  values for wildtype, pH 5.6, 37.0 °C: kcat/Km(2-Deoxy-2-fluoro-alpha-D-mannosyl fluoride) 8.5e-05 M^-1 s^-1